MNXR200361: reaction in the MetaNetX namespace

Reaction: L-leucine + H(+) + ATP = diphosphate + (L-leucyl)adenylate
Mass and charge balanced.
Compounds:
- L-leucine (MNXM1106761; chebi:57427), C6H13NO2, charge 0, SMILES CC(C)C[C@H]([NH3+])C(=O)[O-]
- H(+) (MNXM1; mnx:PROTON), H, charge 1, SMILES [H+]
- ATP (MNXM3; chebi:30616), C10H12N5O13P3, charge -4, SMILES NC1=NC=NC2=C1N=CN2[C@@H]1O[C@H](COP(=O)([O-])OP(=O)([O-])OP(=O)([O-])[O-])[C@@H](O)[C@H]1O
- diphosphate (MNXM11; chebi:33019), HO7P2, charge -3, SMILES [H]OP(=O)([O-])OP(=O)([O-])[O-]
- (L-leucyl)adenylate (MNXM1560068; metacycM:CPD-26470), C16H25N6O8P, charge 0, SMILES CC(C)C[C@H]([NH3+])C(=O)OP(=O)([O-])OC[C@H]1O[C@@H](N2C=NC3=C(N)N=CN=C32)[C@H](O)[C@@H]1O

The same reaction in each source database:
- MetaCyc RXN-23890: L-leucine + ATP + H+ => (L-leucyl)adenylate + diphosphate
